Reaction: kaempferol 3-O-(4",6''-O-di-4-coumaroyl)-glucoside + CoA = (E)-4-coumaroyl-CoA + tribuloside
Mass and charge balanced.
Compounds:
- kaempferol 3-O-(4",6''-O-di-4-coumaroyl)-glucoside (MNXM114692; metacycM:CPD-14995), C39H32O15, charge 0, SMILES O=C(/C=C/C1=CC=C(O)C=C1)OC[C@H]1O[C@@H](OC2=C(C3=CC=C(O)C=C3)OC3=CC(O)=CC(O)=C3C2=O)[C@H](O)[C@@H](O)[C@@H]1OC(=O)/C=C/C1=CC=C(O)C=C1
- CoA (MNXM727276; chebi:57287), C21H32N7O16P3S, charge -4, SMILES CC(C)(COP(=O)([O-])OP(=O)([O-])OC[C@H]1O[C@@H](N2C=NC3=C2N=CN=C3N)[C@H](O)[C@@H]1OP(=O)([O-])[O-])[C@@H](O)C(=O)NCCC(=O)NCCS
- (E)-4-coumaroyl-CoA (MNXM1363816; chebi:85008), C30H38N7O18P3S, charge -4, SMILES CC(C)(COP(=O)([O-])OP(=O)([O-])OC[C@H]1O[C@@H](N2C=NC3=C2N=CN=C3N)[C@H](O)[C@@H]1OP(=O)([O-])[O-])[C@@H](O)C(=O)NCCC(=O)NCCSC(=O)/C=C/C1=CC=C(O)C=C1
- tribuloside (MNXM725805; chebi:80944), C30H26O13, charge 0, SMILES O=C(/C=C/C1=CC=C(O)C=C1)OC[C@H]1O[C@@H](OC2=C(C3=CC=C(O)C=C3)OC3=CC(O)=CC(O)=C3C2=O)[C@H](O)[C@@H](O)[C@@H]1O

The same reaction in each source database:
- MetaCyc: CPD-14976 + (E)-4-coumaroyl-CoA => ""kaempferol 3-O-(4",6''-O-di-4-coumaroyl)-glucoside"" + coenzyme A
- ModelSEED: 4-Coumaroyl-CoA + Tribuloside = CoA + cpd35384

Names: kaempferol 3-glucoside-(6"-O-coumaroyl)-glucoside 4"-coumaroyltransferase
EC numbers: 2.3.1
Source identifiers: MetaCyc RXN-13954, ModelSEED rxn45343
MetaNetX MNXR143906
